Relations of Homo sapiens HAUS1 in Comparative Toxicogenomics Database, through Pathway Commons
This database curates links between chemicals and genes. Its gene-to-gene pairs are inferred by rule, often only because both genes are linked to the same chemical, so the cited papers may not show a direct effect.

HAUS1 is affected by (-)-epigallocatechin 3-gallate [PMID 22079256]; 2-methylcholine [PMID 21179406]; CGP 52608 [PMID 28238834]; Enterolactone [PMID 19167446]; Resveratrol [PMID 19167446]; acrolein [PMID 32699268]; all-trans-retinoic acid [PMID 21934132]; alpha-pinene [PMID 32699268]; azoxystrobin [PMID 33512557]; benzo[a]pyrene [PMID 22228805, 32234424]; bisphenol A [PMID 30903817]; cisplatin [PMID 27594783]; copper(II) sulfate [PMID 19549813]; coumestrol [PMID 19167446]; cyclosporin A [PMID 20106945, 25562108]; dicrotophos [PMID 28302478]; methyl methanesulfonate [PMID 23649840]; ozone [PMID 32699268]; paracetamol [PMID 21420995]; picoxystrobin [PMID 33512557]; potassium chromate [PMID 22079256]; quercetin [PMID 21632981]; rotenone [PMID 33512557]; sunitinib [PMID 31533062]; volatile organic compound [PMID 32699268].
HAUS1 is in a complex with RORA.